MNXR105604: Amino Acid-Polyamine-Organocation (APC)

Reaction: L-threonine [side 1] + L-homoserine [side 2] = L-threonine [side 2] + L-homoserine [side 1]
Mass and charge balanced. Transport between compartments.
EC numbers: 2.A.3.8.1

The same reaction in each source database:
- BiGG r1660 (Amino Acid-Polyamine-Organocation (APC)): L-Threonine [cytosol] + L-Homoserine [extracellular] = L-Homoserine [cytosol] + L-Threonine [extracellular]
- VMH r1660: L-threonine [extracellular] + L-homoserine [cytosol] => L-threonine [cytosol] + L-homoserine [extracellular]
